DUMP biosynthesis in Ehrlichia sennetsu (strain ATCC VR-367 / Miyayama) (Neorickettsia sennetsu)

Class: Pyrimidine metabolism

Sub-pathway: dUMP from dCTP (dUTP route)
Step 1 of 2: dCTP deaminase, gene dcd (NSE_0964), UniProt Q2GCG8, EC 3.5.4.13
  dCTP + H2O + H(+) = dUTP + NH4(+) [RHEA:22680]
  Evidence for the pathway: by sequence model
Step 2 of 2: Deoxyuridine 5'-triphosphate nucleotidohydrolase, gene dut (NSE_0957), UniProt Q2GCH5, EC 3.6.1.23
  dUTP + H2O = dUMP + diphosphate + H(+) [RHEA:10248]
  Cofactors: Mg(2+)
  Evidence for the pathway: by sequence model
